Pathway figure: Tryptophan-dependent biosynthesis pathways for IAA production ()
Paper: Biosynthesis and Secretion of Indole-3-Acetic Acid and Its Morphological Effects on Tricholoma vaccinum-Spruce Ectomycorrhiza. Katrin Krause, et al. Appl Environ Microbiol. 2015 Oct;81(20):7003-7011. PMC4579454, F3

Caption: Tryptophan-dependent biosynthesis pathways for IAA production (). The biosynthetic pathway used by T. vaccinum (boldface) was confirmed by feeding cells labeled precursors (for which structural formulas are given). Genes coding for the enzymes involved were identified from T. vaccinum genomic sequences: tam1 (coding for a tryptophan aminotransferase; GenBank accession no. KP096350), ipd1 (coding for an indole-3-pyruvic acid decarboxylase; GenBank accession no. KP096351), ald1 (coding for an aldehyde dehydrogenase; GenBank accession no. HM363121), and iah1 (coding for an indole-3-acetamide hydrolase; GenBank accession number KP096352). Conversion of IAN to IAA has not yet been fully clarified; thus this potential route is indicated as a dotted line.
